cytochrome P450 monooxygenase 2
KEGG ortholog K12918
Symbol: P450II, CYP68B

## Reactions catalysed
- Gibberellin A14 <=> Gibberellin A37 open lactone (R06324)
- Gibberellin A37 open lactone <=> Gibberellin A36 (R06325)
- Gibberellin A36 <=> Gibberellin A4 + CO2 (R06327)

## Pathways
- Diterpenoid biosynthesis (map00904)
- Metabolic pathways (map01100)
- Biosynthesis of secondary metabolites (map01110)

## Modules
- Gibberellin A1 biosynthesis, GGPP => GA1 (M00929)

## Functional classification
- KEGG Orthology (KO) > Brite Hierarchies > Protein families: metabolism > Cytochrome P450
- Cytochrome P450 > Cytochrome P450, fungi type > CYP68 family

## References
- Tudzynski B et al. The gibberellin 20-oxidase of Gibberella fujikuroi is a multifunctional monooxygenase. J Biol Chem 277:21246-53 (2002) doi:10.1074/jbc.M201651200
